MNXR195544: Propane-1,2-diol:NAD+ 1-oxidoreductase

Reaction: (R)-propane-1,2-diol + NADP(+) = H(+) + NADPH + (R)-lactaldehyde
Mass and charge balanced.
EC numbers: 1.1.1; 1.1.1.21 (aldose reductase); 1.1.1.71 (alcohol dehydrogenase [NAD(P)(+)])

The same reaction in each source database:
- MetaCyc RXN-15743: (R)-propane-1,2-diol + NADP+ <= (R)-lactaldehyde + NADPH + H+
- ModelSEED rxn15346 (Propane-1,2-diol:NAD+ 1-oxidoreductase; R02577; alcohol dehydrogenase [NAD(P)+]; alcohol dehydrogenase [NAD(P)]; alcohol:NAD(P)+ oxidoreductase; aldehyde reductase (NADPH/NADH); retinal reductase): NADP + (R)-1,2-Propanediol = NADPH + H+ + D-Lactaldehyde
- VMH LCARRy: Nicotinamide adenine dinucleotide phosphate - reduced + h + (R)-lactaldehyde => Nicotinamide adenine dinucleotide phosphate + (R)-propane-1,2-diol
- VMH PPDOy: h + Nicotinamide adenine dinucleotide phosphate - reduced + (R)-lactaldehyde => Nicotinamide adenine dinucleotide phosphate + (R)-propane-1,2-diol
